MNXR189600: Exchange of CDP-Ethanolamine

Reaction: CDP-ethanolamine (MNXM1103456) [side 1] = CDP-ethanolamine (MNXM1103456) [side 2]
Mass and charge balanced. Transport between compartments.
Compounds:
- CDP-ethanolamine (MNXM1103456; chebi:57876), C11H19N4O11P2, charge -1, SMILES NC1=NC(=O)N([C@@H]2O[C@H](COP(=O)([O-])OP(=O)([O-])OCC[NH3+])[C@@H](O)[C@H]2O)C=C1

The same reaction in each source database:
- BiGG EX_cdpea_e (Exchange of CDP-Ethanolamine): CDPethanolamine C11H19N4O11P2 [model boundary] = CDPethanolamine C11H19N4O11P2 [extracellular]
- BiGG SK_cdpea_c (EX cdpea e): CDPethanolamine C11H19N4O11P2 [model boundary] = CDPethanolamine C11H19N4O11P2 [cytosol]
- ModelSEED rxn31874 (TR_met411_c_r): CDPethanolamine [inside] = CDPethanolamine [outside]
- ModelSEED rxn31876 (TR_met411_c_m): CDPethanolamine [inside] = CDPethanolamine [outside]
- VMH HMR_0652: CDP-ethanolamine(1-) [cytosol] => CDP-ethanolamine(1-) [Golgi]
